MNXR183684: pyruvate kinase

Reaction: GDP = GTP + pyruvate
Not balanced or not checked.
Compounds:
- GDP (MNXM1103285; chebi:58189), C10H12N5O11P2, charge -3, SMILES NC1=NC2=C(N=CN2[C@@H]2O[C@H](COP(=O)([O-])OP(=O)([O-])[O-])[C@@H](O)[C@H]2O)C(=O)N1
- GTP (MNXM1103553; chebi:37565), C10H12N5O14P3, charge -4, SMILES NC1=NC2=C(N=CN2[C@@H]2O[C@H](COP(=O)([O-])OP(=O)([O-])OP(=O)([O-])[O-])[C@@H](O)[C@H]2O)C(=O)N1
- pyruvate (MNXM23; chebi:15361), C3H3O3, charge -1, SMILES CC(=O)C(=O)[O-]
EC numbers: 2.7.1.40 (pyruvate kinase)

The same reaction in each source database:
- ModelSEED rxn40816: Pyruvate + GTP = GDP + H+
